Type: protein
Organism: Homo sapiens

Targets:
1. [this protein] up-regulates the quantity of GABBR1 (indirect). PMID 14718537
2. [this protein] stabilizes TUBB by binding. PMID 15277531

Regulator: JAKMIP1
Identifier: Q96N16
Protein name: Janus kinase and microtubule-interacting protein 1